Pathway figure: Contribution of miRs/target genes involved in the innate immune and inflammatory response pathway in the lungs in Lagovirus europaeus infection
Paper: MicroRNAs Regulate the Expression of Genes Related to the Innate Immune and Inflammatory Response in Rabbits Infected with Lagovirus europaeus GI.1 and GI.2 Genotypes. Ewa Ostrycharz-Jasek, et al. Int J Mol Sci. 2024 Sep;25(17). PMC11394960, F8
Automatic matches of the figure's words to Homo sapiens gene names (unchecked): TLR4, MYD88, IRAK1, TRAF6, NLRP3, TAB2

Caption: Contribution of miRs/target genes involved in the innate immune and inflammatory response pathway in the lungs in Lagovirus europaeus infection. In the lungs, reduced miR-223 expression levels results in increased expression of TLR4 (Spearman’s rank correlation Rho: −0.7, p = 0.025 for GI.1 and Spearman’s rank correlation Rho: −0.95, p < 0.001 for GI.2), IKKα (Spearman’s rank correlation Rho: −0.87, p < 0.001 for GI.1 and Spearman’s rank correlation Rho: −0.92, p < 0.001 for GI.2) and NLRP3 (Spearman’s rank correlation Rho: −0.69, p = 0.025 for GI.1 and Spearman’s rank correlation Rho: −0.92, p < 0.001 for GI.2). Increased miR-146a expression inhibits the IRAK1 and TRAF6 target genes (IRAK1—Spearman’s rank correlation Rho: −0.86, p = 0.001 for GI.1 and Spearman’s rank correlation Rho: −0.7, p = 0.02 for GI.2, TRAF6—Spearman’s rank correlation Rho: −0.63, p 0.048 for GI.1 and Spearman’s rank correlation Rho: −0.96, p < 0.001 for GI.2). In the case of the liver and kidney, we did not observe an inhibitory effect of miR-155 on the TAB2 target gene during L. europaeus/GI.1 and GI.2 infection
